Pathway: L-homocysteine biosynthesis
Organism: Mycobacterium tuberculosis (strain ATCC 25177 / H37Ra)

Class: Amino-acid biosynthesis

Sub-pathway: L-homocysteine from S-adenosyl-L-homocysteine
Step 1 of 1: Adenosylhomocysteinase, gene ahcY (MRA_3289), UniProt A5U7S2, EC 3.13.2.1
  S-adenosyl-L-homocysteine + H2O = L-homocysteine + adenosine [RHEA:21708]
  Cofactors: NAD(+)
  Location: Cytoplasm
  Evidence for the pathway: by sequence model
